SOFU1 (chromosome 7 open reading frame 34)
Signalling relations curated in SPIKE. Organism: Homo sapiens.

- Interacts with: ZBTB48 (IP) [PMID 16189514]